Sphingolipid metabolism in Rhodotorula toruloides
Subsystem of rhto, a genome-scale metabolic model of Rhodotorula toruloides. It holds 75 reactions and 9 genes.

1. IPS phospholipase C (r_0596), EC 3.1.4.-
   H2O + mannosylinositol phosphorylceramide A (C24) => ceramide-1 (C24) + mannose-1D-myo-inositol 1-phosphate  (endoplasmic reticulum)
   Genes: RHTO_00160
   Note: Included by getModelFromHomology

2. ceramide-1 hydroxylase (24C) (r_0259), EC 1.-.-.-
   ceramide-1 (C24) + H+ + NADPH + oxygen => ceramide-2 (C24) + H2O + NADP(+)  (endoplasmic reticulum)
   Genes: RHTO_02938
   Note: Included by getModelFromHomology

3. IPS phospholipase C (r_0597), EC 3.1.4.-
   H2O + mannosylinositol phosphorylceramide A (C26) => ceramide-1 (C26) + mannose-1D-myo-inositol 1-phosphate  (endoplasmic reticulum)
   Genes: RHTO_00160
   Note: Included by getModelFromHomology

4. ceramide-1 hydroxylase (26C) (r_0261), EC 1.-.-.-
   ceramide-1 (C26) + H+ + NADPH + oxygen => ceramide-2 (C26) + H2O + NADP(+)  (endoplasmic reticulum)
   Genes: RHTO_02938
   Note: Included by getModelFromHomology

5. IPS phospholipase C (r_0598), EC 3.1.4.-
   H2O + mannosylinositol phosphorylceramide B' (C24) => ceramide-2' (C24) + mannose-1D-myo-inositol 1-phosphate  (endoplasmic reticulum)
   Genes: RHTO_00160
   Note: Included by getModelFromHomology

6. IPS phospholipase C (r_0599), EC 3.1.4.-
   H2O + mannosylinositol phosphorylceramide B' (C26) => ceramide-2' (C26) + mannose-1D-myo-inositol 1-phosphate  (endoplasmic reticulum)
   Genes: RHTO_00160
   Note: Included by getModelFromHomology

7. IPS phospholipase C (r_0600), EC 3.1.4.-
   H2O + mannosylinositol phosphorylceramide B (C24) => ceramide-2 (C24) + mannose-1D-myo-inositol 1-phosphate  (endoplasmic reticulum)
   Genes: RHTO_00160
   Note: Included by getModelFromHomology

8. IPS phospholipase C (r_0601), EC 3.1.4.-
   H2O + mannosylinositol phosphorylceramide B (C26) => ceramide-2 (C26) + mannose-1D-myo-inositol 1-phosphate  (endoplasmic reticulum)
   Genes: RHTO_00160
   Note: Included by getModelFromHomology

9. IPS phospholipase C (r_0602), EC 3.1.4.-
   H2O + mannosylinositol phosphorylceramide C (C24) => ceramide-3 (C24) + mannose-1D-myo-inositol 1-phosphate  (endoplasmic reticulum)
   Genes: RHTO_00160
   Note: Included by getModelFromHomology

10. IPS phospholipase C (r_0603), EC 3.1.4.-
   H2O + mannosylinositol phosphorylceramide C (C26) => ceramide-3 (C26) + mannose-1D-myo-inositol 1-phosphate  (endoplasmic reticulum)
   Genes: RHTO_00160
   Note: Included by getModelFromHomology

11. IPS phospholipase C (r_0604), EC 3.1.4.-
   H2O + mannosylinositol phosphorylceramide D (C24) => ceramide-4 (C24) + mannose-1D-myo-inositol 1-phosphate  (endoplasmic reticulum)
   Genes: RHTO_00160
   Note: Included by getModelFromHomology

12. IPS phospholipase C (r_0605), EC 3.1.4.-
   H2O + mannosylinositol phosphorylceramide D (C26) => ceramide-4 (C26) + mannose-1D-myo-inositol 1-phosphate  (endoplasmic reticulum)
   Genes: RHTO_00160
   Note: Included by getModelFromHomology

13. IPS phospholipase C (r_0606), EC 3.1.4.-
   H2O + inositol phosphomannosylinositol phosphoceramide A (C24) => ceramide-1 (C24) + mannose-(1D-myo-inositol 1-phosphate)2  (endoplasmic reticulum)
   Genes: RHTO_00160
   Note: Included by getModelFromHomology

14. IPS phospholipase C (r_0607), EC 3.1.4.-
   H2O + inositol phosphomannosylinositol phosphoceramide A (C26) => ceramide-1 (C26) + mannose-(1D-myo-inositol 1-phosphate)2  (endoplasmic reticulum)
   Genes: RHTO_00160
   Note: Included by getModelFromHomology

15. IPS phospholipase C (r_0608), EC 3.1.4.-
   H2O + inositol phosphomannosylinositol phosphoceramide B' (C24) => ceramide-2' (C24) + mannose-(1D-myo-inositol 1-phosphate)2  (endoplasmic reticulum)
   Genes: RHTO_00160
   Note: Included by getModelFromHomology

16. IPS phospholipase C (r_0609), EC 3.1.4.-
   H2O + inositol phosphomannosylinositol phosphoceramide B' (C26) => ceramide-2' (C26) + mannose-(1D-myo-inositol 1-phosphate)2  (endoplasmic reticulum)
   Genes: RHTO_00160
   Note: Included by getModelFromHomology

17. IPS phospholipase C (r_0610), EC 3.1.4.-
   H2O + inositol phosphomannosylinositol phosphoceramide B (C24) => ceramide-2 (C24) + mannose-(1D-myo-inositol 1-phosphate)2  (endoplasmic reticulum)
   Genes: RHTO_00160
   Note: Included by getModelFromHomology

18. IPS phospholipase C (r_0611), EC 3.1.4.-
   H2O + inositol phosphomannosylinositol phosphoceramide B (C26) => ceramide-2 (C26) + mannose-(1D-myo-inositol 1-phosphate)2  (endoplasmic reticulum)
   Genes: RHTO_00160
   Note: Included by getModelFromHomology

19. IPS phospholipase C (r_0612), EC 3.1.4.-
   H2O + inositol phosphomannosylinositol phosphoceramide C (C24) => ceramide-3 (C24) + mannose-(1D-myo-inositol 1-phosphate)2  (endoplasmic reticulum)
   Genes: RHTO_00160
   Note: Included by getModelFromHomology

20. IPS phospholipase C (r_0613), EC 3.1.4.-
   H2O + inositol phosphomannosylinositol phosphoceramide C (C26) => ceramide-3 (C26) + mannose-(1D-myo-inositol 1-phosphate)2  (endoplasmic reticulum)
   Genes: RHTO_00160
   Note: Included by getModelFromHomology

21. IPS phospholipase C (r_0614), EC 3.1.4.-
   H2O + inositol phosphomannosylinositol phosphoceramide D (C24) => ceramide-4 (C24) + mannose-(1D-myo-inositol 1-phosphate)2  (endoplasmic reticulum)
   Genes: RHTO_00160
   Note: Included by getModelFromHomology

22. IPS phospholipase C (r_0615), EC 3.1.4.-
   H2O + inositol phosphomannosylinositol phosphoceramide D (C26) => ceramide-4 (C26) + mannose-(1D-myo-inositol 1-phosphate)2  (endoplasmic reticulum)
   Genes: RHTO_00160
   Note: Included by getModelFromHomology

23. IPS phospholipase C (r_0616), EC 3.1.4.-
   H2O + inositol-P-ceramide A (C24) => 1D-myo-inositol 3-phosphate + ceramide-1 (C24)  (mitochondrion)
   Genes: RHTO_00160
   Note: Included by getModelFromHomology

24. IPS phospholipase C (r_0617), EC 3.1.4.-
   H2O + inositol-P-ceramide A (C26) => 1D-myo-inositol 3-phosphate + ceramide-1 (C26)  (mitochondrion)
   Genes: RHTO_00160
   Note: Included by getModelFromHomology

25. IPS phospholipase C (r_0618), EC 3.1.4.-
   H2O + inositol-P-ceramide B' (C24) => 1D-myo-inositol 3-phosphate + ceramide-2' (C24)  (mitochondrion)
   Genes: RHTO_00160
   Note: Included by getModelFromHomology

26. IPS phospholipase C (r_0619), EC 3.1.4.-
   H2O + inositol-P-ceramide B' (C26) => 1D-myo-inositol 3-phosphate + ceramide-2' (C26)  (mitochondrion)
   Genes: RHTO_00160
   Note: Included by getModelFromHomology

27. IPS phospholipase C (r_0620), EC 3.1.4.-
   H2O + inositol-P-ceramide B (C24) => 1D-myo-inositol 3-phosphate + ceramide-2 (C24)  (mitochondrion)
   Genes: RHTO_00160
   Note: Included by getModelFromHomology

28. IPS phospholipase C (r_0621), EC 3.1.4.-
   H2O + inositol-P-ceramide B (C26) => 1D-myo-inositol 3-phosphate + ceramide-2 (C26)  (mitochondrion)
   Genes: RHTO_00160
   Note: Included by getModelFromHomology

29. IPS phospholipase C (r_0622), EC 3.1.4.-
   H2O + inositol-P-ceramide C (C24) => 1D-myo-inositol 3-phosphate + ceramide-3 (C24)  (mitochondrion)
   Genes: RHTO_00160
   Note: Included by getModelFromHomology

30. IPS phospholipase C (r_0623), EC 3.1.4.-
   H2O + inositol-P-ceramide C (C26) => 1D-myo-inositol 3-phosphate + ceramide-3 (C26)  (mitochondrion)
   Genes: RHTO_00160
   Note: Included by getModelFromHomology

31. IPS phospholipase C (r_0624), EC 3.1.4.-
   H2O + inositol-P-ceramide D (C24) => 1D-myo-inositol 3-phosphate + ceramide-4 (C24)  (mitochondrion)
   Genes: RHTO_00160
   Note: Included by getModelFromHomology

32. IPS phospholipase C (r_0625), EC 3.1.4.-
   H2O + inositol-P-ceramide D (C26) => 1D-myo-inositol 3-phosphate + ceramide-4 (C26)  (mitochondrion)
   Genes: RHTO_00160
   Note: Included by getModelFromHomology

33. IPS phospholipase C (r_0626), EC 3.1.4.-
   H2O + mannosylinositol phosphorylceramide A (C24) => ceramide-1 (C24) + mannose-1D-myo-inositol 1-phosphate  (mitochondrion)
   Genes: RHTO_00160
   Note: Included by getModelFromHomology

34. IPS phospholipase C (r_0627), EC 3.1.4.-
   H2O + mannosylinositol phosphorylceramide A (C26) => ceramide-1 (C26) + mannose-1D-myo-inositol 1-phosphate  (mitochondrion)
   Genes: RHTO_00160
   Note: Included by getModelFromHomology

35. IPS phospholipase C (r_0628), EC 3.1.4.-
   H2O + mannosylinositol phosphorylceramide B' (C24) => ceramide-2' (C24) + mannose-1D-myo-inositol 1-phosphate  (mitochondrion)
   Genes: RHTO_00160
   Note: Included by getModelFromHomology

36. IPS phospholipase C (r_0629), EC 3.1.4.-
   H2O + mannosylinositol phosphorylceramide B' (C26) => ceramide-2' (C26) + mannose-1D-myo-inositol 1-phosphate  (mitochondrion)
   Genes: RHTO_00160
   Note: Included by getModelFromHomology

37. IPS phospholipase C (r_0630), EC 3.1.4.-
   H2O + mannosylinositol phosphorylceramide B (C24) => ceramide-2 (C24) + mannose-1D-myo-inositol 1-phosphate  (mitochondrion)
   Genes: RHTO_00160
   Note: Included by getModelFromHomology

38. IPS phospholipase C (r_0631), EC 3.1.4.-
   H2O + mannosylinositol phosphorylceramide B (C26) => ceramide-2 (C26) + mannose-1D-myo-inositol 1-phosphate  (mitochondrion)
   Genes: RHTO_00160
   Note: Included by getModelFromHomology

39. IPS phospholipase C (r_0632), EC 3.1.4.-
   H2O + mannosylinositol phosphorylceramide C (C24) => ceramide-3 (C24) + mannose-1D-myo-inositol 1-phosphate  (mitochondrion)
   Genes: RHTO_00160
   Note: Included by getModelFromHomology

40. IPS phospholipase C (r_0633), EC 3.1.4.-
   H2O + mannosylinositol phosphorylceramide C (C26) => ceramide-3 (C26) + mannose-1D-myo-inositol 1-phosphate  (mitochondrion)
   Genes: RHTO_00160
   Note: Included by getModelFromHomology

41. IPS phospholipase C (r_0634), EC 3.1.4.-
   H2O + mannosylinositol phosphorylceramide D (C24) => ceramide-4 (C24) + mannose-1D-myo-inositol 1-phosphate  (mitochondrion)
   Genes: RHTO_00160
   Note: Included by getModelFromHomology

42. IPS phospholipase C (r_0635), EC 3.1.4.-
   H2O + mannosylinositol phosphorylceramide D (C26) => ceramide-4 (C26) + mannose-1D-myo-inositol 1-phosphate  (mitochondrion)
   Genes: RHTO_00160
   Note: Included by getModelFromHomology

43. IPS phospholipase C (r_0636), EC 3.1.4.-
   H2O + inositol phosphomannosylinositol phosphoceramide A (C24) => ceramide-1 (C24) + mannose-(1D-myo-inositol 1-phosphate)2  (mitochondrion)
   Genes: RHTO_00160
   Note: Included by getModelFromHomology

44. IPS phospholipase C (r_0637), EC 3.1.4.-
   H2O + inositol phosphomannosylinositol phosphoceramide A (C26) => ceramide-1 (C26) + mannose-(1D-myo-inositol 1-phosphate)2  (mitochondrion)
   Genes: RHTO_00160
   Note: Included by getModelFromHomology

45. IPS phospholipase C (r_0638), EC 3.1.4.-
   H2O + inositol phosphomannosylinositol phosphoceramide B' (C24) => ceramide-2' (C24) + mannose-(1D-myo-inositol 1-phosphate)2  (mitochondrion)
   Genes: RHTO_00160
   Note: Included by getModelFromHomology

46. IPS phospholipase C (r_0639), EC 3.1.4.-
   H2O + inositol phosphomannosylinositol phosphoceramide B' (C26) => ceramide-2' (C26) + mannose-(1D-myo-inositol 1-phosphate)2  (mitochondrion)
   Genes: RHTO_00160
   Note: Included by getModelFromHomology

47. IPS phospholipase C (r_0640), EC 3.1.4.-
   H2O + inositol phosphomannosylinositol phosphoceramide B (C24) => ceramide-2 (C24) + mannose-(1D-myo-inositol 1-phosphate)2  (mitochondrion)
   Genes: RHTO_00160
   Note: Included by getModelFromHomology

48. IPS phospholipase C (r_0641), EC 3.1.4.-
   H2O + inositol phosphomannosylinositol phosphoceramide B (C26) => ceramide-2 (C26) + mannose-(1D-myo-inositol 1-phosphate)2  (mitochondrion)
   Genes: RHTO_00160
   Note: Included by getModelFromHomology

49. IPS phospholipase C (r_0642), EC 3.1.4.-
   H2O + inositol phosphomannosylinositol phosphoceramide C (C24) => ceramide-3 (C24) + mannose-(1D-myo-inositol 1-phosphate)2  (mitochondrion)
   Genes: RHTO_00160
   Note: Included by getModelFromHomology

50. IPS phospholipase C (r_0643), EC 3.1.4.-
   H2O + inositol phosphomannosylinositol phosphoceramide C (C26) => ceramide-3 (C26) + mannose-(1D-myo-inositol 1-phosphate)2  (mitochondrion)
   Genes: RHTO_00160
   Note: Included by getModelFromHomology

51. IPS phospholipase C (r_0644), EC 3.1.4.-
   H2O + inositol phosphomannosylinositol phosphoceramide D (C24) => ceramide-4 (C24) + mannose-(1D-myo-inositol 1-phosphate)2  (mitochondrion)
   Genes: RHTO_00160
   Note: Included by getModelFromHomology

52. IPS phospholipase C (r_0645), EC 3.1.4.-
   H2O + inositol phosphomannosylinositol phosphoceramide D (C26) => ceramide-4 (C26) + mannose-(1D-myo-inositol 1-phosphate)2  (mitochondrion)
   Genes: RHTO_00160
   Note: Included by getModelFromHomology

53. IPS phospholipase C (r_0646), EC 3.1.4.-
   H2O + inositol-P-ceramide A (C24) => 1D-myo-inositol 1-phosphate + ceramide-1 (C24)  (endoplasmic reticulum)
   Genes: RHTO_00160
   Note: Included by getModelFromHomology

54. IPS phospholipase C (r_0647), EC 3.1.4.-
   H2O + inositol-P-ceramide A (C26) => 1D-myo-inositol 1-phosphate + ceramide-1 (C26)  (endoplasmic reticulum)
   Genes: RHTO_00160
   Note: Included by getModelFromHomology

55. IPS phospholipase C (r_0648), EC 3.1.4.-
   H2O + inositol-P-ceramide B' (C24) => 1D-myo-inositol 1-phosphate + ceramide-2' (C24)  (endoplasmic reticulum)
   Genes: RHTO_00160
   Note: Included by getModelFromHomology

56. IPS phospholipase C (r_0649), EC 3.1.4.-
   H2O + inositol-P-ceramide B' (C26) => 1D-myo-inositol 1-phosphate + ceramide-2' (C26)  (endoplasmic reticulum)
   Genes: RHTO_00160
   Note: Included by getModelFromHomology

57. IPS phospholipase C (r_0650), EC 3.1.4.-
   H2O + inositol-P-ceramide B (C24) => 1D-myo-inositol 1-phosphate + ceramide-2 (C24)  (endoplasmic reticulum)
   Genes: RHTO_00160
   Note: Included by getModelFromHomology

58. IPS phospholipase C (r_0651), EC 3.1.4.-
   H2O + inositol-P-ceramide B (C26) => 1D-myo-inositol 1-phosphate + ceramide-2 (C26)  (endoplasmic reticulum)
   Genes: RHTO_00160
   Note: Included by getModelFromHomology

59. IPS phospholipase C (r_0652), EC 3.1.4.-
   H2O + inositol-P-ceramide C (C24) => 1D-myo-inositol 1-phosphate + ceramide-3 (C24)  (endoplasmic reticulum)
   Genes: RHTO_00160
   Note: Included by getModelFromHomology

60. IPS phospholipase C (r_0653), EC 3.1.4.-
   H2O + inositol-P-ceramide C (C26) => 1D-myo-inositol 1-phosphate + ceramide-3 (C26)  (endoplasmic reticulum)
   Genes: RHTO_00160
   Note: Included by getModelFromHomology

61. IPS phospholipase C (r_0654), EC 3.1.4.-
   H2O + inositol-P-ceramide D (C24) => 1D-myo-inositol 1-phosphate + ceramide-4 (C24)  (endoplasmic reticulum)
   Genes: RHTO_00160
   Note: Included by getModelFromHomology

62. IPS phospholipase C (r_0655), EC 3.1.4.-
   H2O + inositol-P-ceramide D (C26) => 1D-myo-inositol 1-phosphate + ceramide-4 (C26)  (endoplasmic reticulum)
   Genes: RHTO_00160
   Note: Included by getModelFromHomology

63. serine palmitotransferase (r_0993), EC 2.3.1.50
   L-serine + palmitoyl-CoA => 3-ketosphinganine + CO2 + CoA  (endoplasmic reticulum)
   Genes: RHTO_01432 and RHTO_06834
   Note: Included by getModelFromHomology

64. 3-dehydrosphinganine reductase (r_0041), EC 1.1.1.102
   3-ketosphinganine + 2 H+ + NADPH => NADP(+) + sphinganine  (endoplasmic reticulum)
   Genes: RHTO_07838
   Note: Included by getModelFromHomology

65. ceramide-1 synthase (24C) (r_0263), EC 2.3.1.24
   sphinganine + tetracosanoyl-CoA => ceramide-1 (C24) + CoA + H+  (endoplasmic reticulum)
   Genes: RHTO_01531
   Note: Identified from homology to Yarrowia lipolytica

66. ceramide-1 synthase (26C) (r_0264), EC 2.3.1.24
   hexacosanoyl-CoA + sphinganine => ceramide-1 (C26) + CoA + H+  (endoplasmic reticulum)
   Genes: RHTO_01531
   Note: Identified from homology to Yarrowia lipolytica

67. phytosphingosine synthesis (r_0922), EC 1.-.-.-
   H+ + NADPH + oxygen + sphinganine => H2O + NADP(+) + phytosphingosine  (endoplasmic reticulum)
   Genes: RHTO_02938
   Note: Included by getModelFromHomology

68. ceramide-2 synthase (24C) (r_0265), EC 2.3.1.24
   phytosphingosine + tetracosanoyl-CoA => ceramide-2 (C24) + CoA + H+  (endoplasmic reticulum)
   Genes: RHTO_01531
   Note: Identified from homology to Yarrowia lipolytica

69. ceramide-2 synthase (26C) (r_0266), EC 2.3.1.24
   hexacosanoyl-CoA + phytosphingosine => ceramide-2 (C26) + CoA + H+  (endoplasmic reticulum)
   Genes: RHTO_01531
   Note: Identified from homology to Yarrowia lipolytica

70. sphingolipid long chain base kinase (phytosphingosine) (r_1006), EC 2.7.1.91
   ATP + phytosphingosine => ADP + H+ + phytosphingosine 1-phosphate  (endoplasmic reticulum)
   Genes: RHTO_06753
   Note: Included by getModelFromHomology

71. Phytosphingosine phosphate lyase (r_0921), EC 4.1.2.27
   phytosphingosine 1-phosphate => 2-hydroxyhexadecanal + O-phosphoethanolamine  (endoplasmic reticulum)
   Genes: RHTO_06018
   Note: Included by getModelFromHomology

72. sphingoid base-phosphate phosphatase (phytosphingosine 1-phosphate) (r_1004), EC 3.1.3.-
   H2O + phytosphingosine 1-phosphate => phosphate + phytosphingosine  (endoplasmic reticulum)
   Genes: RHTO_04435
   Note: Included by getModelFromHomology

73. sphingolipid long chain base kinase (sphinganine) (r_1007), EC 2.7.1.91
   ATP + sphinganine => ADP + H+ + sphinganine 1-phosphate  (endoplasmic reticulum)
   Genes: RHTO_06753
   Note: Included by getModelFromHomology

74. sphinganine phosphate lyase (r_1003), EC 4.1.2.27
   sphinganine 1-phosphate => hexadecanal + O-phosphoethanolamine  (endoplasmic reticulum)
   Genes: RHTO_06018
   Note: Included by getModelFromHomology

75. sphingoid base-phosphate phosphatase (sphinganine 1-phosphatase) (r_1005), EC 3.1.3.-
   H2O + sphinganine 1-phosphate => phosphate + sphinganine  (endoplasmic reticulum)
   Genes: RHTO_04435
   Note: Included by getModelFromHomology

Genes: RHTO_07838, RHTO_02938, RHTO_01531, RHTO_00160, RHTO_06018, RHTO_01432, RHTO_06834, RHTO_04435, RHTO_06753